alisol F
organism not stated, Comparative Toxicogenomics Database, MeSH C516685

Interactions in context:
- alisol F inhibits the reaction [Lipopolysaccharides results in increased expression of NOS2] (PMID 10560729)
